Organism: Homo sapiens
EC: 2.4.1.41
Location: Golgi apparatus membrane; Single-pass type II membrane protein (Probable)
General function: Involved in polypeptide N-acetylgalactosaminyltransfera
Specific function: Catalyzes the initial reaction in O-linked oligosaccharide biosynthesis, the transfer of an N-acetyl-D-galactosamine residue to a serine or threonine residue on the protein receptor. Has a highest activity toward Muc7, EA2 and Muc2, with a lowest activity than GALNT2. Glycosylates 'Thr-57' of SELPLG.
Domains: Glycos_transf_2 (PF00535), Ricin_B_lectin (PF00652)

## Reactions
UDP-N-acetyl-alpha-D-galactosamine + polypeptide = Uridine 5'-diphosphate + N-acetyl-alpha-D-galactosaminyl-polypeptide (experimental data)
UDP-N-acetyl-D-galactosamine + Protein serine = UDP+Tn antigen (experimental data; R05907)

## Pathways
Mucin type O-glycan biosynthesis (map00512); protein glycosylation

## Associated metabolites
Calcium; Manganese; Uridine diphosphate-N-acetylgalactosamine; Uridine 5'-diphosphate; Lactosamine; UDP-N-acetyl-alpha-D-galactosamine

## Gene Ontology
Biological process: post-translational protein modification; carbohydrate metabolic process; O-glycan processing
Cellular component: integral to membrane; Golgi membrane; perinuclear region of cytoplasm
Molecular function: transferase activity, transferring glycosyl groups; polypeptide N-acetylgalactosaminyltransferase activity

## References
PMID 15489334, PMID 9804815, PMID 10984485

Protein: Polypeptide N-acetylgalactosaminyltransferase 4 (gene GALNT4, UniProt Q8N4A0, HMDBP00994, locus 12q21.33); also called GalNAc-T4, Polypeptide GalNAc transferase 4, Protein-UDP acetylgalactosaminyltransferase 4, UDP-GalNAc:polypeptide N-acetylgalactosaminyltransferase 4, pp-GaNTase 4